EC 3.4.21.39: chymase (BRENDA) (part 4 of 8)
Reaction: preferential cleavage: Phe-/- > Tyr-/- > Trp-/- > Leu-/-

Inhibitors (-) (continued):
- 4-[(1R)-1-([[(6R)-6-(5-chloro-2-methoxybenzyl)-3,7-dioxo-1,4-diazepan-1-yl]carbonyl]amino)propyl]-2-hydroxybenzoic acid; Homo sapiens [Maruoka 2007]
- 4-[(1R)-1-([[(6R)-6-(5-chloro-2-methoxybenzyl)-3,7-dioxo-1,4-diazepan-1-yl]carbonyl]amino)propyl]benzoic acid; Homo sapiens [Maruoka 2007]
- 4-[(1R)-1-[[(3E,6R)-6-[(5-chloro-2-methoxyphenyl)methyl]-3-(ethoxyimino)-7-oxo-1,4-diazepane-1-carbonyl]amino]propyl]benzoic acid; Homo sapiens [Futamura-Takahashi 2018]
- 4-[(1R)-1-[[(3E,6R)-6-[(5-chloro-2-methoxyphenyl)methyl]-7-oxo-3-(phenoxyimino)-1,4-diazepane-1-carbonyl]amino]propyl]benzoic acid; Homo sapiens [Futamura-Takahashi 2018]
- 4-[(1R)-1-[[(3E,6R)-6-[(5-chloro-2-methoxyphenyl)methyl]-7-oxo-3-[[(propan-2-yl)oxy]imino]-1,4-diazepane-1-carbonyl]amino]propyl]benzoic acid; Homo sapiens [Futamura-Takahashi 2018]
- 4-[(4-chlorophenyl)sulfonyl]-1,4-diazepane-2,5-dione; Homo sapiens [Tanaka 2007]
- 4-[(4-chlorophenyl)sulfonyl]-6-(2,5-dimethoxybenzyl)-1,4-diazepane-2,5-dione; Homo sapiens [Tanaka 2007]
- 4-[(4-chlorophenyl)sulfonyl]-6-(2-ethoxybenzyl)-1,4-diazepane-2,5-dione; Homo sapiens [Tanaka 2007]
- 4-[(4-chlorophenyl)sulfonyl]-6-(2-fluorobenzyl)-1,4-diazepane-2,5-dione; Homo sapiens [Tanaka 2007]
- 4-[(4-chlorophenyl)sulfonyl]-6-(2-methoxybenzyl)-1,4-diazepane-2,5-dione; Homo sapiens [Tanaka 2007]
- 4-[(4-chlorophenyl)sulfonyl]-6-(4,5-dichloro-2-methoxybenzyl)-1,4-diazepane-2,5-dione; Homo sapiens [Tanaka 2007]
- 4-[(4-chlorophenyl)sulfonyl]-6-(5-chloro-2-propoxybenzyl)-1,4-diazepane-2,5-dione; Homo sapiens [Tanaka 2007]
- 4-[(4-chlorophenyl)sulfonyl]-6-(5-fluoro-2-methoxybenzyl)-1,4-diazepane-2,5-dione; Homo sapiens [Tanaka 2007]
- 4-[(4-chlorophenyl)sulfonyl]-6-(5-hydroxy-2-methoxybenzyl)-1,4-diazepane-2,5-dione; Homo sapiens [Tanaka 2007]
- 4-[(4-chlorophenyl)sulfonyl]-6-(cyclohexylmethyl)-1,4-diazepane-2,5-dione; Homo sapiens [Tanaka 2007]
- 4-[(4-chlorophenyl)sulfonyl]-6-(naphthalen-2-ylmethyl)-1,4-diazepane-2,5-dione; Homo sapiens [Tanaka 2007]
- 4-[(4-chlorophenyl)sulfonyl]-6-(pyridin-3-ylmethyl)-1,4-diazepane-2,5-dione; Homo sapiens [Tanaka 2007]
- 4-[(4-chlorophenyl)sulfonyl]-6-(pyridin-4-ylmethyl)-1,4-diazepane-2,5-dione; Homo sapiens [Tanaka 2007]
- 4-[1-(naphthylmethyl)benzimidazol-2-ylthio]butanoic acid (TEI-E548); Homo sapiens, Mus musculus [DOrleans-Juste 2008]
- 4-[1-[[bis-(4-methyl-phenyl)-methyl]-carbamoyl]-3-(2-ethoxy-benzyl)-4-oxo-azetidine-2-yloxy]-benzoic acid; Homo sapiens, Mus musculus [DOrleans-Juste 2008]
- 4-[1-[bis-(4-methyl-phenyl)-methyl]-carbamoyl]-3-(2-ethoxy-benzyl)-4-oxo-azetidine-2-yloxy-benzoic acid (BCEAB); Canis lupus familiaris, Homo sapiens, Mesocricetus auratus [Miyazaki 2006b]
- 5-[(1R)-1-([[(6R)-6-(5-chloro-2-methoxybenzyl)-3,7-dioxo-1,4-diazepan-1-yl]carbonyl]amino)propyl]-2-hydroxybenzoic acid; Homo sapiens [Maruoka 2007]
- 5-fluoresceinylthiocarbamoyl-Ala-Ala-Met phosphonate diphenyl ester; Rattus norvegicus [Woodward 1998]
- 5-hydroxytryptamine; Rattus norvegicus [Yurt 1977]
- 6-(2-butoxy-5-chlorobenzyl)-4-[(4-chlorophenyl)sulfonyl]-1,4-diazepane-2,5-dione; Homo sapiens [Tanaka 2007]
- 6-(2-chlorobenzyl)-4-[(4-chlorophenyl)sulfonyl]-1,4-diazepane-2,5-dione; Homo sapiens [Tanaka 2007]
- 6-(3-chloro-5-fluoro-2-methoxybenzyl)-4-[(4-chlorophenyl)sulfonyl]-1,4-diazepane-2,5-dione; Homo sapiens [Tanaka 2007]
- 6-(3-chlorobenzyl)-4-[(4-chlorophenyl)sulfonyl]-1,4-diazepane-2,5-dione; Homo sapiens [Tanaka 2007]
- 6-(4-chlorobenzyl)-4-[(4-chlorophenyl)sulfonyl]-1,4-diazepane-2,5-dione; Homo sapiens [Tanaka 2007]
- 6-(5-chloro-2-ethoxybenzyl)-4-[(4-chlorophenyl)sulfonyl]-1,4-diazepane-2,5-dione; Homo sapiens [Tanaka 2007]
- 6-(5-chloro-2-methoxybenzyl)-3,7-dioxo-N-(1-phenylbutyl)-1,4-diazepane-1-carboxamide; Homo sapiens [Maruoka 2007]
- 6-(5-chloro-2-methoxybenzyl)-3,7-dioxo-N-(1-phenylethyl)-1,4-diazepane-1-carboxamide; Homo sapiens [Maruoka 2007]
- 6-(5-chloro-2-methoxybenzyl)-3,7-dioxo-N-(1-phenylpropyl)-1,4-diazepane-1-carboxamide; Homo sapiens [Maruoka 2007]
- 6-(5-chloro-2-methoxybenzyl)-3,7-dioxo-N-(2-phenylethyl)-1,4-diazepane-1-carboxamide; Homo sapiens [Maruoka 2007]
- 6-(5-chloro-2-methoxybenzyl)-4-[(4-chlorophenyl)sulfonyl]-1,4-diazepane-2,5-dione; Homo sapiens [Tanaka 2007]
- 6-(5-chloro-2-methoxybenzyl)-N-(2-methyl-1-phenylpropyl)-3,7-dioxo-1,4-diazepane-1-carboxamide; Homo sapiens [Maruoka 2007]
- 6-(5-chloro-2-methoxybenzyl)-N-(diphenylmethyl)-3,7-dioxo-1,4-diazepane-1-carboxamide; Homo sapiens [Maruoka 2007]
- 6-benzyl-4-[(4-chlorophenyl)sulfonyl]-1,4-diazepane-2,5-dione; Homo sapiens [Tanaka 2007]
- 6-methyl-2-(N-methyl-N-phenylamino)-4H-3,1-benzoxazin-4-one; Homo sapiens [Neumann 2001]
- [1-(1-benzofuran-3-yl)-2-(naphthalen-2-ylamino)-2-oxoethyl]phosphonic acid; Homo sapiens [Greco 2007]
- [1-(1-benzothiophen-3-yl)-2-(naphthalen-2-ylamino)-2-oxoethyl]phosphonic acid; Homo sapiens [Greco 2007]
- [1-(1-methyl-1H-indol-3-yl)-2-(naphthalen-2-ylamino)-2-oxoethyl]phosphonic acid; Homo sapiens [Greco 2007]
- [1-(1H-indol-3-yl)-2-(naphthalen-2-ylamino)-2-oxoethyl]phosphonic acid; Homo sapiens [Greco 2007]
- [1-(2,3-dihydro-1H-benzotriazol-1-yl)-2-(naphthalen-2-ylamino)-2-oxoethyl]phosphonic acid (less than 50% inhibition at 0.01 mM); Homo sapiens [Greco 2007]
- [1-(5-chloro-1-benzothiophen-3-yl)-2-(naphthalen-2-ylamino)-2-oxoethyl](2-phenylethyl)phosphinic acid; Homo sapiens [Greco 2007]
- [1-(5-chloro-1-benzothiophen-3-yl)-2-(naphthalen-2-ylamino)-2-oxoethyl]ethylphosphinic acid; Homo sapiens [Greco 2007]
- [1-(5-chloro-1-benzothiophen-3-yl)-2-(naphthalen-2-ylamino)-2-oxoethyl]methylphosphinic acid; Homo sapiens [Greco 2007]
- [1-(5-chloro-1-benzothiophen-3-yl)-2-(naphthalen-2-ylamino)-2-oxoethyl]phenylphosphinic acid; Homo sapiens [Greco 2007]
- [1-(5-chloro-1-benzothiophen-3-yl)-2-(naphthalen-2-ylamino)-2-oxoethyl]phosphonic acid; Homo sapiens [Greco 2007]
- [1-(5-chloro-1-benzothiophen-3-yl)-2-[[(E)-2-(3,4-difluorophenyl)ethenyl]amino]-2-oxoethyl]ethylphosphinic acid; Homo sapiens [Greco 2007]
- [1-(5-chloro-1-benzothiophen-3-yl)-2-[[(E)-2-(3,4-difluorophenyl)ethenyl]amino]-2-oxoethyl]methylphosphinic acid; Homo sapiens [Greco 2007]
- [1-(5-chloro-1-benzothiophen-3-yl)-2-[[(E)-2-(3,4-difluorophenyl)ethenyl]amino]-2-oxoethyl]phosphonic acid; Homo sapiens [Greco 2007]
- [1-(5-chloro-1-benzothiophen-3-yl)-2-[[(E)-2-(3-chloro-5-fluorophenyl)ethenyl]amino]-2-oxoethyl]methylphosphinic acid; Homo sapiens [Greco 2007]
- [1-(5-chloro-1-benzothiophen-3-yl)-2-[[(E)-2-(3-chlorophenyl)ethenyl]amino]-2-oxoethyl]methylphosphinic acid; Homo sapiens [Greco 2007]
- [1-(5-chloro-1-benzothiophen-3-yl)-2-[[(E)-2-(4-fluorophenyl)ethenyl]amino]-2-oxoethyl]phosphonic acid; Homo sapiens [Greco 2007]
- [1-(5-chloro-1-benzothiophen-3-yl)-2-[[(E)-2-(4-methoxyphenyl)ethenyl]amino]-2-oxoethyl]phosphonic acid; Homo sapiens [Greco 2007]
- [1-(5-chloro-1-benzothiophen-3-yl)-2-[[2-(3,4-difluorophenyl)ethyl]amino]-2-oxoethyl]methylphosphinic acid; Homo sapiens [Greco 2007]
- [1-(5-chloro-1-benzothiophen-3-yl)-2-oxo-2-[[(E)-2-phenylethenyl]amino]ethyl]methylphosphinic acid; Homo sapiens [Greco 2007]
- [1-(5-chloro-1-benzothiophen-3-yl)-2-oxo-2-[[(E)-2-phenylethenyl]amino]ethyl]phosphonic acid; Homo sapiens [Greco 2007]
- [1-(5-chloro-1-methyl-1H-indol-3-yl)-2-(naphthalen-2-ylamino)-2-oxoethyl]methylphosphinic acid; Homo sapiens [Greco 2007]
- [1-(5-chloro-1-methyl-1H-indol-3-yl)-2-(naphthalen-2-ylamino)-2-oxoethyl]phosphonate; Homo sapiens [Ahooghalandari 2013]
- [1-(5-chloro-1-methyl-1H-indol-3-yl)-2-(naphthalen-2-ylamino)-2-oxoethyl]phosphonic acid; Homo sapiens [Greco 2007]
- [1-(5-chloro-1-methyl-1H-indol-3-yl)-2-[[(E)-2-(3,4-difluorophenyl)ethenyl]amino]-2-oxoethyl]methylphosphinic acid; Homo sapiens [Greco 2007]
- [1-(5-chloro-1-methyl-1H-indol-3-yl)-2-[[(E)-2-(4-fluorophenyl)ethenyl]amino]-2-oxoethyl]phosphonic acid; Homo sapiens [Greco 2007]
- [1-[(1-Benzyl-2-hydroxy-2-oxazolo[5,4-b]pyridin-2-yl-ethylcarbamoyl)-methyl]-2-(4-fluoro-phenyl)-6-oxo-1,6-dihydro-pyrimidin-5-yl]-carbamic acid benzyl ester; Homo sapiens [Akahoshi 2001c]
- [1-naphthalen-1-yl-2-(naphthalen-2-ylamino)-2-oxoethyl]phosphonic acid; Homo sapiens [Greco 2007]
- [2-(3-[methyl[1-(naphthalen-2-ylcarbonyl)piperidin-4-yl]carbamoyl]naphthalen-2-yl)-1-naphthalen-1-yl-2-oxoethyl]phosphonic acid; Homo sapiens [Greco 2007]
- [4-chloro-2-([1-[(4-chlorophenyl)sulfonyl]-3,7-dioxo-1,4-diazepan-6-yl]methyl)phenoxy]acetic acid; Homo sapiens [Tanaka 2007]
- acetyl-Ala-Gly-Phe-CH2Cl; Canis lupus familiaris, Homo sapiens [Powers 1985]
- alpha1-Aantichymotrypsin; Rattus norvegicus, Homo sapiens, Cavia porcellus [Kido 1985, Katunuma 1986, Schechter 1989, Caughey 2008]
- alpha1-Aantichymotrypsin (native chymase-heparin proteoglycan complex is largely resistant to inhibition by alpha1-antichymotrypsin); Rattus norvegicus [Pejler 1995]
- alpha1-antitrypsin; Rattus norvegicus [Kido 1985]
- alpha1-antitrypsin (partial); Rattus norvegicus [Katunuma 1986]
- Alpha1-proteinase inhibitor; Mus musculus, Homo sapiens [Newlands 1993, Schechter 1989]
- antichymotrypsin; Homo sapiens [Omoto 2006]
- antileukoprotease (HUSI-I); Sus scrofa [Fink 1986]
- antipain; Rattus norvegicus [Kido 1985]
- antipain (partial); Rattus norvegicus [Katunuma 1986]
- antitrypsin; Homo sapiens [Omoto 2006]
- Aprotinin; Rattus norvegicus, Homo sapiens [Kido 1985, Ferry 2001]
- Aprotinin (partial); Rattus norvegicus [Katunuma 1986]
- benzyloxycarbonyl-Gly-Leu-Phe-chloromethyl ketone; Rattus norvegicus [Woodward 1998]
- benzyloxycarbonyl-Ile-Glu-Pro-Phe-COOCH3; Homo sapiens [Waldeck 1997]
- benzyloxycarbonyl-Leu-Phe-chloromethyl ketone; Canis lupus familiaris, Homo sapiens [Powers 1985]
- bestatin; Rattus norvegicus [Kido 1985]
- beta-boswellic acid; Homo sapiens [Dubey 2016]
- biotinyl-6-aminocaproyl-6-aminocaproyl-Phe-Leu-Phe-phosphonate phenyl ester; Rattus norvegicus [Woodward 1998]
- C6H5CH2SO3F; Canis lupus familiaris, Homo sapiens [Powers 1985]
- chymostatin; Canis lupus familiaris, Homo sapiens, Mesocricetus auratus, Mus musculus [Powers 1985, Takai 1997, Ferry 2001, Akahoshi 2001b, Akahoshi 2001c, Tanaka 2007, Miyazaki 2006b, Chen 2010a, Cristovam 2008, Firth 2008, Roy 2014, de Souza Junior 2015]
- chymostatin (80 ng/ml chymase is significantly inhibited by 0.015 mM chymostatin. 80% inhibition at 0.05 mM); Homo sapiens [Chang 2018]
- chymostatin ([(S)-1-carboxy-2-phenylethyl]-carbamoyl-alpha-[2-iminohexahydro-4(S)-pyrimidyl]-(S)-Gly-X-Phe-al, X can be the amino acid Leu, Val, or Ile, nonspecific chymase inhibitor); Mus musculus [Simard 2009]
- chymostatin (i.e. (S)-1-carboxy-2-(phenylethyl)-carbamoyl-alpha-[2-iminohexahydro-4(S)-pyrimidyl]-(S)-glycyl-X-phenylalaninal); Homo sapiens, Mus musculus [DOrleans-Juste 2008]
- decanoyl lysophosphatidic acid; Rattus norvegicus [Kido 1985]
- diisopropyl fluorophosphate; Rattus norvegicus, Mus musculus [Kido 1985, Katunuma 1986, Newlands 1993]
- dilauroyl phosphatidic acid; Rattus norvegicus [Kido 1985]
- dioleoyl phosphatidic acid; Rattus norvegicus [Kido 1985]
- dipalmitoyl phosphatidic acid; Rattus norvegicus [Kido 1985]
- dipyridyl (IC50: above 0.4 mM); Homo sapiens [Ferry 2001]
- distearoyl phosphatidic acid; Rattus norvegicus [Kido 1985]
- Eglin c; Sus scrofa [Fink 1986]
- Eglin c (potent inhibitor); Homo sapiens [Smith 2014]
- elaidic acid; Rattus norvegicus [Kido 1985, Kido 1984]
- fatty acids (carbon chain length of 14-22); Rattus norvegicus [Kido 1984]
- ginkgolic acid; Homo sapiens [Dubey 2016]
- JNJ-10311795; Homo sapiens, Mus musculus [DOrleans-Juste 2008]
- JNJ-10311795 (i.e. 2-[3-[methyl[1-(2-naphthoyl) piperidin-4-yl]amino]carbonyl-2-naphthyl]-1-(1-naphthyl)-2-oxoethylphosphonic acid); Homo sapiens [Dubey 2016]
- keto-betaboswellic acid; Homo sapiens [Dubey 2016]
- ketotifen; Cavia porcellus [Nabe 2013]
- L-1-tosylamide-2-phenyl-ethylchloromethyl ketone; Rattus norvegicus [Yurt 1977]
- L-Valyl-N-(1-benzyl-3,3,3-trifluoro-2-oxopropyl)-L-prolinamide hydrochloride; Homo sapiens [Akahoshi 2001a]
- linoleic acid; Rattus norvegicus [Kido 1985, Kido 1984]
- linolenic acid; Rattus norvegicus [Kido 1985, Kido 1984]
- lisinopril (IC50: above 0.4 mM); Homo sapiens [Ferry 2001]
- methyl 3-[(1R)-1-([[(6R)-6-(5-chloro-2-methoxybenzyl)-3,7-dioxo-1,4-diazepan-1-yl]carbonyl]amino)propyl]benzoate; Homo sapiens [Maruoka 2007]
- methyl[1-naphthalen-2-yl-2-(naphthalen-2-ylamino)-2-oxoethyl]phosphinic acid; Homo sapiens [Greco 2007]
- N-(1-Benzyl-3,3,3-trifluoro-2-oxopropyl)acetamide; Homo sapiens [Akahoshi 2001a]
- N-[2-[5-amino-2-(3-chloro-phenyl)-6-oxo-6H-pyrimidin-1-yl]-acetyl]-N,N'-dibenzyl-2,2-difluoro-malonamide (novel, potent, and orally active inhibitor. Rapidly after oral administration and has satisfactory bioavailability); Mus musculus [Akahoshi 2001c]
- N-[2-[5-amino-2-(3-chloro-phenyl)-6-oxo-6H-pyrimidin-1-yl]-acetyl]-N,N'-dibenzyl-2,2-difluoro-malonamide (novel, potent, and orally active inhibitor. Rapidly after oral administration and has satisfactory bioavailability, 17%); Rattus norvegicus [Akahoshi 2001c]
- N-[2-[5-amino-2-(3-chloro-phenyl)-6-oxo-6H-pyrimidin-1-yl]-acetyl]-N,N'-dibenzyl-2,2-difluoro-malonamide (novel, potent, and orally active inhibitor. Rapidly after oral administration and has satisfactory bioavailability, 32%); Canis lupus familiaris [Akahoshi 2001c]
- N-benzyl-6-(5-chloro-2-methoxybenzyl)-3,7-dioxo-1,4-diazepane-1-carboxamide; Homo sapiens [Maruoka 2007]
- N-benzyl-6-(5-chloro-2-methoxybenzyl)-N-methyl-3,7-dioxo-1,4-diazepane-1-carboxamide; Homo sapiens [Maruoka 2007]
- N-substituted saccharin derivatives; Canis lupus familiaris, Homo sapiens [Powers 1985]
- N-tosyl-L-phenylalanyl-chloromethyl ketone; Homo sapiens, Mus musculus [DOrleans-Juste 2008]
- NK-3201; Mus musculus [Inoue 2008]
- NK3201; Homo sapiens, Canis lupus familiaris, Mus musculus [Bacani 2006, Jin 2007, Reber 2014, Wang 2012]
- NK3201 (specific inhibitor); Homo sapiens [Furubayashi 2008]
- oleamide; Rattus norvegicus [Kido 1985]
- oleic acid; Rattus norvegicus [Kido 1985]
- oleic acid (reversible inhibitor); Rattus norvegicus [Kido 1984]
- oleoyl lysophosphatidic acid; Rattus norvegicus [Kido 1985]
- ONO-WH-236 (40 and 80 mg/kg used experimentally, potent and selective inhibition of chymase activity); Cavia porcellus [Nabe 2013]
- palmitoyl lysophosphatidic acid; Rattus norvegicus [Kido 1985]
- phenylmethylsulfonyl fluoride; Homo sapiens, Mus musculus, Mesocricetus auratus, Rattus norvegicus [Takai 1997, Newlands 1993, Takai 1996, Woodward 1998]
- phosphatidic acid (from bovine brain); Rattus norvegicus [Kido 1985, Fukusen 1985]
- phosphatidylethanolamine; Rattus norvegicus [Kido 1985]
- phosphatidylinositol; Rattus norvegicus [Kido 1985, Fukusen 1985]
- phosphatidylserine; Rattus norvegicus [Kido 1985]
- phosphatidylserine (noncompetitive, pseudoirreversible, strong inhibition at pH 8.5-9.5, weak inhibition below pH 7.5); Rattus norvegicus [Fukusen 1985]
- platelet factor 4 (i.e. PF-4, competitive inhibition of enzyme and cathepsin G); Homo sapiens [Schiemann 2006]
- proanthocyanidin; Homo sapiens [Dubey 2016]
- quercetin; Homo sapiens [Dubey 2016]
- RO5066852; Homo sapiens [Bot 2011]
- rutin; Homo sapiens [Dubey 2016]
- RWJ-355871; Homo sapiens, Mus musculus [DOrleans-Juste 2008]
- SD906; Homo sapiens [Ferry 2001]
- secretory leucocyte protease inhibitor; Homo sapiens [Belkowski 2009]
- secretory leukocyte protease inhibitor; Homo sapiens [Belkowski 2008]
- SF-8257; Homo sapiens [Wang 2012]
- SF2809-I (the inhibitor is isolated from the fermentation broth of Dactylosporangium sp., specific chymase inhibitor with little or no inhibitory activity against chymotrypsin or cathepsin G, IC50: 0.0073 mM); Homo sapiens [Tani 2004]
- SF2809-II (the inhibitor is isolated from the fermentation broth of Dactylosporangium sp., specific chymase inhibitor with little or no inhibitory activity against chymotrypsin or cathepsin G, IC50: 0.000041 mM); Homo sapiens [Tani 2004]
- SF2809-III (the inhibitor is isolated from the fermentation broth of Dactylosporangium sp., specific chymase inhibitor with little or no inhibitory activity against chymotrypsin or cathepsin G, IC50: 0.0021 mM); Homo sapiens [Tani 2004]
- SF2809-IV (the inhibitor is isolated from the fermentation broth of Dactylosporangium sp., specific chymase inhibitor with little or no inhibitory activity against chymotrypsin or cathepsin G, IC50: 0.000081); Homo sapiens [Tani 2004]
- SF2809-V (the inhibitor is isolated from the fermentation broth of Dactylosporangium sp., specific chymase inhibitor with little or no inhibitory activity against chymotrypsin or cathepsin G, IC50: 0.000043 mM); Homo sapiens [Tani 2004]
- SF2809-VI (the inhibitor is isolated from the fermentation broth of Dactylosporangium sp., specific chymase inhibitor with little or no inhibitory activity against chymotrypsin or cathepsin G, IC50: 0.000014 mM); Homo sapiens [Tani 2004]
- SF2809E; Homo sapiens, Rattus norvegicus [Sansoe 2016]
- soybean tryosin inhibitor; Homo sapiens [Ferry 2001]
- Soybean trypsin inhibitor; Rattus norvegicus, Homo sapiens, Mesocricetus auratus [Kido 1985, Takai 1997, Takai 1996]
- Soybean trypsin inhibitor (Bowman-Birk soybean trypsin inhibitor; Kunitz soybean trypsin inhibitor, partial); Rattus norvegicus [Katunuma 1986]
- Soybean trypsin inhibitor (complete inhibition at 0.1 mg/ml); Homo sapiens [Lee-Rueckert 2008]
- stearic acid; Rattus norvegicus [Kido 1985]
- stearic acid (strong inhibition at pH 8.5-9.5, slight inhibition at pH 7.5, no inhibition at pH 6.0); Rattus norvegicus [Kido 1984]
- substituted 3-phenylsulfonylquinazoline-2,4-dione derivatives; Homo sapiens [Fukami 2000]
- Suc-Val-Pro-PheP-(OPh)2 (noncompetitive inhibitor); Canis lupus familiaris, Homo sapiens, Mesocricetus auratus [Miyazaki 2006b]
- Suc-Val-Pro-PheP-(OPh)2 (specific chymase inhibitor); Mus musculus [Simard 2009]
- succinyl-Phe-Leu-Phe-phosphonate diphenyl ester; Rattus norvegicus [Woodward 1998]
- succinyl-Pro-Leu-Phe-CH2Cl; Canis lupus familiaris, Homo sapiens, Rattus norvegicus [Powers 1985]
- succinyl-Val-Pro-PheP(OPh)2; Homo sapiens, Mus musculus [DOrleans-Juste 2008]
- succinyl-Val-Pro-PheP-(OPh)2; Rattus norvegicus [Zhao 2008]
- succinyl-Val-Pro-PheP-(OPh)2 (highly specific and metabolically stable chymase inhibitor with a biological half-life of more than 20 h); Homo sapiens [DOrleans-Juste 2008]
- succinyl-Val-Pro-PheP-(OPh)2 (highly-specific and metabolically stable chymase inhibitor with a biological half-life of more than 20 h); Mus musculus [DOrleans-Juste 2008]
- SUN C8077; Mus musculus [Reber 2014]
- SUN C8257; Homo sapiens [Wong 2009]
- SUN-C8007 (i.e. 3-(3-aminophenylsulfonyl)-7-chloroquinazorine-2, 4(1H,3H)-dione); Mus musculus [DOrleans-Juste 2008]
- SUN-C8007 (i.e. 3-(3-aminophenylsulfonyl)-7-chloroquinazorine-2,4(1H,3H)-dione); Homo sapiens [DOrleans-Juste 2008]
- SUN-C8257 (i.e. 3-[(3-amino-4-carboxy)phenylsulfonyl]-7-chloroquinazorine 2,4(1H,3H)-dione); Homo sapiens, Mus musculus [DOrleans-Juste 2008]
- SUN13350; Homo sapiens [Wong 2009]
- SUNC8257; Homo sapiens [Bacani 2006]
- suramin (i.e. 8,8'-[carbonylbis[imino-3,1-phenylenecarbonylimino(4-methyl-3,1-phenylene)carbonylimino]]bis-1,3,5-naphthalenetrisulfonic acid); Homo sapiens, Mus musculus [DOrleans-Juste 2008]
- t-butyloxycarbonyl-Gly-Leu-Phe; Canis lupus familiaris, Homo sapiens, Rattus norvegicus [Powers 1985]
- tosyl-Phe-CH2Cl; Rattus norvegicus [Woodward 1998]
- Trypstatin (partial); Rattus norvegicus [Katunuma 1986]
- TY-51184 (highly-specific and orally active chymase inhibitor; i.e. 2-[4-(5-fluoro-3-methylbenzo[b]thiophen-2-yl)sulfonamide-3-methanesulfonylphenyl]oxazole-4-carboxylic acid); Homo sapiens [DOrleans-Juste 2008]
- TY-51184 (highly-specific and orally-active chymase inhibitor; i.e. 2-[4-(5-fluoro-3-methylbenzo[b]thiophen-2-yl)sulfonamide-3-methanesulfonylphenyl]oxazole-4-carboxylic acid); Mus musculus [DOrleans-Juste 2008]
- TY-51469 (i.e. 2-[4-(5-fluoro-3-methylbenzo[b]thiophen-2-yl)sulfonamido-3-methanesulfonylphenyl]thiazole-4-carboxylic acid, TY-51469 has a high specificity for chymase); Mesocricetus auratus [Takai 2009]
- TY-51469 (i.e. 2-[4-(5-fluoro-3-methylbenzo[b]thiophen-2-yl)sulfonamido-3-methanesulfonylphenyl]thiazole-4-carboxylic acid; inhibitor with very high affinity (IC50 0.1 nmol/kg) against chymase); Homo sapiens [DOrleans-Juste 2008]
- TY-51469 (i.e. 2-[4-(5-fluoro-3-methylbenzo[b]thiophen-2-yl)sulfonamido-3-methanesulfonylphenyl]thiazole-4-carboxylic acid; inhibitor with very high affinity against chymase); Mus musculus [DOrleans-Juste 2008]
- TY-51469 (specific chymase inhibitor, i.e. 2-[4-(5-fluoro-3-methylbenzo[b]thiophen-2-yl)sulfonamido-3-methanesulfonylphenyl]thiazole-4-carboxylic acid); Mus musculus [Houde 2013]
- TY51184; Homo sapiens [Bacani 2006, Ahooghalandari 2013]
- Y-40018 (i.e. 4-[5-amino-2-(3-chlorophenyl)-6-oxo-1,6-dihydropyrimidin-1-ylacetamido]-N-benzyl-2,2-difluoro-3-oxo-5-phenylpentanamide); Homo sapiens, Mus musculus [DOrleans-Juste 2008]
- Y-40079 (i.e. 2-[2-[2-[5-amino-2-(3-methoxyphenyl)-6-oxo-1,6-dihydropyrimidin-1-yl]acetamido]-3-phenylpropionyl]benzoxazole-5-carboxylic acid methyl ester); Homo sapiens, Mus musculus [DOrleans-Juste 2008]
- Z-Ile-Glu-Pro-Phe-CO2Me; Homo sapiens, Mus musculus [DOrleans-Juste 2008]

References:
[Kido 1985] Kido, H.; Fukusen, N.; Katunuma, N. Chymotrypsin- and trypsin-type serine proteases in rat mast cells: properties and functions (1985), Arch. Biochem. Biophys., 239, 436-443.
[Powers 1985] Powers, J.C.; Tanaka, T.; Harper, J.W.; Minematsu, Y.; Barker, L.; Lincoln, D.; Crumley, K.V.; Fraki, J.E.; Schechter, N.M.; Lazarus, G.G.; Nakajima, K.; Nakashino, K.; Neurath, H.; Woodbury, R.G. Mammalian chymotrypsin-like enzymes. Comparative reactivities of rat mast cell proteases, human and dog skin chymases, and human cathepsin G with peptide 4-nitroanilide substrates and with peptide chloromethyl ketone and sulfonyl fluoride inhibitors (1985), Biochemistry, 24, 2048-2058.
[Kido 1984] Kido, H.; Fukusen, N.; Katunuma, N. Inhibition of chymase activity by long chain fatty acids (1984), Arch. Biochem. Biophys., 230, 610-614.
[Fink 1986] Fink, E.; Nettelbeck, R.; Fritz, H. Inhibition of mast cell chymase by eglin c and antileukoprotease (HUSI-I). Indications for potential biological functions of these inhibitors (1986), Biol. Chem. Hoppe-Seyler, 367, 567-571.
[Katunuma 1986] Katunuma, N.; Fukusen, N.; Kido, H. Biological functions of serine proteases in the granules of rat mast cells (1986), Adv. Enzyme Regul., 25, 241-255.
[Fukusen 1985] Fukusen, N.; Kido, H.; Katunuma, N. Inhibition of chymase activity by phosphoglycerides (1985), Arch. Biochem. Biophys., 237, 118-123.
[Yurt 1977] Yurt, R.; Austen, K.F. Preparative purification of the rat mast cell chymase: characterization and interaction with granule components (1977), J. Exp. Med., 146, 1405-1419.
[Takai 1997] Takai, S.; Shiota, N.; Sakaguchi, M.; Muraguchi, H.; Matsumura, E.; Miyazaki, M. Characterization of chymase from human vascular tissues (1997), Clin. Chim. Acta, 265, 13-20.
[Pejler 1995] Pejler, G.; Berg, L. Regulation of rat mast cell protease 1 activity. Protease inhibition is prevented by heparin proteoglycan (1995), Eur. J. Biochem., 233, 192-199.
[Newlands 1993] Newlands, G.F.Y.; Knox, D.P.; Pirie-Sheperd, S.R.; Miller, H.R.P. Biochemical and immunological characterization of multiple glycoforms of mouse mast cell protease 1: comparison with an isolated murine serosal mast cell protease (MMCP-4) (1993), Biochem. J., 294, 127-135.
[Waldeck 1997] Waldeck, K.; Lindberg, B.F.; Persson, K.; Andersson, K.E. Characterization of angiotensin II formation in human isolated bladder by selective inhibitors of ACE and human chymase: a functional and biochemical study (1997), Br. J. Pharmacol., 121, 1081-1086.
[Schechter 1989] Schechter, N.M.; Sprows, J.L.; Schoenberger, O.L.; Lazarus, G.S.; Cooperman, B.S.; Rubin, H. Reaction of human skin chymotrypsin-like proteinase chymase with plasma proteinase inhibitors (1989), J. Biol. Chem., 264, 21308-21315.
[Takai 1996] Takai, S.; Shiota, N.; Yamamoto, D.; Okunishi, H.; Miyazaki, M. Purification and characterization of angiotensin II-generating chymase from hamster cheek pouch (1996), Life Sci., 58, 591-597.
[Woodward 1998] Woodward, S.L.; Fraser, S.A.; Winkler, U.; Jackson, D.S.; Kam, C.M.; Powers, J.C.; Hudig, D. Purification and characterization of lymphocyte chymase I, a granzyme implicated in perforin-mediated lysis (1998), J. Immunol., 160, 4988-1993.
[Akahoshi 2001a] Akahoshi, F.; Ashimori, A.; Yoshimura, T.; Imada, T.; Nakajima, M.; Mitsutomi, N.; Kuwahara, S.; Ohtsuka, T.; Fukaya, C.; Miyazaki, M.; Nakamura, N. Non-peptidic inhibitors of human chymase. Synthesis, structure-activity relationships, and pharmacokinetic profiles of a series of 5-amino-6-oxo-1,6-dihydropyrimidine-containing trifluoromethyl ketones (2001), Bioorg. Med. Chem., 9, 301-315.
[Neumann 2001] Neumann, U.; Schechter, N.M.; Gutschow, M. Inhibition of human chymase by 2-amino-3,1-benzoxazin-4-ones (2001), Bioorg. Med. Chem., 9, 947-954.
[Fukami 2000] Fukami, H.; Imajo, S.; Ito, A.; Kakutani, S.; Shibata, H.; Sumida, M.; Tanaka, T.; Niwata, S.; Saitoh, M.; Kiso, Y.; Miyazaki, M.; Okunishi, H.; Urata, H.; Arakawa, K. Substituted 3-phenylsulfonylquinazoline-2,4-dione derivatives as novel nonpeptide inhibitors of human heart chymase (2000), Drug Des. Discov., 17, 69-84.
[Ferry 2001] Ferry, G.; Gillet, L.; Bruneau, V.; Banales, J.M.; Beauverger, P.; Coge, F.; Galizzi, J.P.; Scalbert, E.; Okamoto, T.; Urata, H.; Boutin, J.A. Development of new assays and improved procedures for the purification of recombinant human chymase (2001), Eur. J. Biochem., 268, 5885-5893.
[Tani 2004] Tani, M.; Gyobu, Y.; Sasaki, T.; Takenouchi, O.; Kawamura, T.; Kamimura, T.; Harada, T. SF2809 compounds, novel chymase inhibitors from Dactylosporangium sp. 1. Taxonomy, fermentation, isolation and biological properties (2004), J. Antibiot., 57, 83-88.
[Akahoshi 2001b] Akahoshi, F.; Ashimori, A.; Sakashita, H.; Yoshimura, T.; Imada, T.; Nakajima, M.; Mitsutomi, N.; Kuwahara, S.; Ohtsuka, T.; Fukaya, C.; Miyazaki, M.; Nakamura, N. Synthesis, structure-activity relationships, and pharmacokinetic profiles of nonpeptidic alpha-keto heterocycles as novel inhibitors of human chymase (2001), J. Med. Chem., 44, 1286-1296.
[Akahoshi 2001c] Akahoshi, F.; Ashimori, A.; Sakashita, H.; Yoshimura, T.; Eda, M.; Imada, T.; Nakajima, M.; Mitsutomi, N.; Kuwahara, S.; Ohtsuka, T.; Fukaya, C.; Miyazaki, M.; Nakamura, N. Synthesis, structure-activity relationships, and pharmacokinetic profiles of nonpeptidic difluoromethylene ketones as novel inhibitors of human chymase (2001), J. Med. Chem., 44, 1297-1304.
[Schiemann 2006] Schiemann, F.; Grimm, T.A.; Hoch, J.; Gross, R.; Lindner, B.; Petersen, F.; Bulfone-Paus, S.; Brandt, E. Mast cells and neutrophils proteolytically activate chemokine precursor CTAP-III and are subject to counterregulation by PF-4 through inhibition of chymase and cathepsin G (2006), Blood, 107, 2234-2242.
[Tanaka 2007] Tanaka, T.; Muto, T.; Maruoka, H.; Imajo, S.; Fukami, H.; Tomimori, Y.; Fukuda, Y.; Nakatsuka, T. Identification of 6-substituted 4-arylsulfonyl-1,4-diazepane-2,5-diones as a novel scaffold for human chymase inhibitors (2007), Bioorg. Med. Chem. Lett., 17, 3431-3434.
[Maruoka 2007] Maruoka, H.; Muto, T.; Tanaka, T.; Imajo, S.; Tomimori, Y.; Fukuda, Y.; Nakatsuka, T. Development of 6-benzyl substituted 4-aminocarbonyl-1,4-diazepane-2,5-diones as orally active human chymase inhibitors (2007), Bioorg. Med. Chem. Lett., 17, 3435-3439.
[Bacani 2006] Bacani, C.; Frishman, W.H. Chymase: a new pharmacologic target in cardiovascular disease (2006), Cardiol. Rev., 14, 187-193.
[Furubayashi 2008] Furubayashi, K.; Takai, S.; Jin, D.; Inagaki, S.; Kimura, M.; Nishimoto, M.; Fukumoto, H.; Tanaka, K.; Katsumata, T.; Miyazaki, M. Chymase activates promatrix metalloproteinase-9 in human abdominal aortic aneurysm (2008), Clin. Chim. Acta, 388, 214-216.
[Caughey 2008] Caughey, G.H.; Beauchamp, J.; Schlatter, D.; Raymond, W.W.; Trivedi, N.N.; Banner, D.; Mauser, H.; Fingerle, J. Guinea pig chymase is leucine-specific: A novel example of functional plasticity in the chymase/granzyme family of serine peptidases (2008), J. Biol. Chem., 283, 13943-13951.
[Omoto 2006] Omoto, Y.; Tokime, K.; Yamanaka, K.; Habe, K.; Morioka, T.; Kurokawa, I.; Tsutsui, H.; Yamanishi, K.; Nakanishi, K.; Mizutani, H. Human mast cell chymase cleaves pro-IL-18 and generates a novel and biologically active IL-18 fragment (2006), J. Immunol., 177, 8315-8319.
[Lee-Rueckert 2008] Lee-Rueckert, M.; Vikstedt, R.; Metso, J.; Jauhiainen, M.; Kovanen, P.T. Association of cholesteryl ester transfer protein with HDL particles reduces its proteolytic inactivation by mast cell chymase (2008), J. Lipid Res., 49, 358-368.
[Greco 2007] Greco, M.N.; Hawkins, M.J.; Powell, E.T.; Almond, H.R.; de Garavilla, L.; Hall, J.; Minor, L.K.; Wang, Y.; Corcoran, T.W.; Di Cera, E.; Cantwell, A.M.; Savvides, S.N.; Damiano, B.P.; Maryanoff, B.E. Discovery of potent, selective, orally active, nonpeptide inhibitors of human mast cell chymase (2007), J. Med. Chem., 50, 1727-1730.
[Jin 2007] Jin, D.; Ueda, H.; Takai, S.; Muramatsu, M.; Furubayashi, K.; Ibaraki, T.; Kishi, K.; Katsuoka, Y.; Miyazaki, M. Roles of chymase in stenosis occurring after polytetrafluoroethylene graft implantations (2007), Life Sci., 81, 1291-1300.
[Zhao 2008] Zhao, X.Y.; Zhao, L.Y.; Zheng, Q.S.; Su, J.L.; Guan, H.; Shang, F.J.; Niu, X.L.; He, Y.P.; Lu, X.L. Chymase induces profibrotic response via transforming growth factor-beta1/Smad activation in rat cardiac fibroblasts (2008), Mol. Cell. Biochem., 310, 159-166.
[Miyazaki 2006b] Miyazaki, M.; Takai, S.; Jin, D.; Muramatsu, M. Pathological roles of angiotensin II produced by mast cell chymase and the effects of chymase inhibition in animal models (2006), Pharmacol. Ther., 112, 668-676.
[Chen 2010a] Chen, W.; Yu, M.H.; Li, Y.M.; Chen, W.J.; Xia, Y.P. Beneficial effects of astragalus polysaccharides treatment on cardiac chymase activities and cardiomyopathy in diabetic hamsters (2010), Acta Diabetol., 47 Suppl. 1, 35-46.
[Inoue 2008] Inoue, N.; Muramatsu, M.; Jin, D.; Takai, S.; Hayashi, T.; Katayama, H.; Kitaura, Y.; Tamai, H.; Miyazaki, M. Effects of chymase inhibitor on angiotensin II-induced abdominal aortic aneurysm development in apolipoprotein E-deficient mice (2008), Atherosclerosis, 204, 359-364.
[Belkowski 2008] Belkowski, S.M.; Masucci, J.; Mahan, A.; Kervinen, J.; Olson, M.; de Garavilla, L.; DAndrea, M.R. Cleaved SLPI, a novel biomarker of chymase activity (2008), Biol. Chem., 389, 1219-1224.
[Cristovam 2008] Cristovam, P.C.; Arnoni, C.P.; de Andrade, M.C.; Casarini, D.E.; Pereira, L.G.; Schor, N.; Boim, M.A. ACE-dependent and chymase-dependent angiotensin II generation in normal and glucose-stimulated human mesangial cells (2008), Exp. Biol. Med., 233, 1035-1043.
[Wong 2009] Wong, C.K.; Ng, S.S.; Lun, S.W.; Cao, J.; Lam, C.W. Signalling mechanisms regulating the activation of human eosinophils by mast-cell-derived chymase: implications for mast cell-eosinophil interaction in allergic inflammation (2009), Immunology, 126, 579-587.
[Firth 2008] Firth, J.D.; Uitto, V.J.; Putnins, E.E. Mechanical induction of an epithelial cell chymase associated with wound edge migration (2008), J. Biol. Chem., 283, 34983-34993.
[Simard 2009] Simard, E.; Jin, D.; Takai, S.; Miyazaki, M.; Brochu, I.; DOrleans-Juste, P. Chymase-dependent conversion of Big endothelin-1 in the mouse in vivo (2009), J. Pharmacol. Exp. Ther., 328, 540-548.
[DOrleans-Juste 2008] DOrleans-Juste, P.; Houde, M.; Rae, G.A.; Bkaily, G.; Carrier, E.; Simard, E. Endothelin-1 (1-31): from chymase-dependent synthesis to cardiovascular pathologies (2008), Vascul. Pharmacol., 49, 51-62.
[Belkowski 2009] Belkowski, S.M.; Boot, J.D.; Mascelli, M.A.; Diamant, Z.; de Garavilla, L.; Hertzog, B.; Polkovitch, D.; Towers, M.; Batheja, A.; D’Andrea, M.R. Cleaved secretory leucocyte protease inhibitor as a biomarker of chymase activity in allergic airway disease (2009), Clin. Exp. Allergy, 39, 1179-1186.
[Takai 2009] Takai, S.; Jin, D.; Ohzu, M.; Tanaka, K.; Miyazaki, M. Chymase inhibition provides pancreatic islet protection in hamsters with streptozotocin-induced diabetes (2009), J. Pharmacol. Sci., 110, 459-465.
[Bot 2011] Bot, I.; Bot, M.; van Heiningen, S.H.; van Santbrink, P.J.; Lankhuizen, I.M.; Hartman, P.; Gruener, S.; Hilpert, H.; van Berkel, T.J.; Fingerle, J.; Biessen, E.A. Mast cell chymase inhibition reduces atherosclerotic plaque progression and improves plaque stability in ApoE-/- mice (2011), Cardiovasc. Res., 89, 244-252.
[Nabe 2013] Nabe, T.; Kijitani, Y.; Kitagawa, Y.; Sakano, E.; Ueno, T.; Fujii, M.; Nakao, S.; Sakai, M.; Takai, S. Involvement of chymase in allergic conjunctivitis of guinea pigs (2013), Exp. Eye Res., 113, 74-79.
[Roy 2014] Roy, A.; Ganesh, G.; Sippola, H.; Bolin, S.; Sawesi, O.; Dagaelv, A.; Schlenner, S.M.; Feyerabend, T.; Rodewald, H.R.; Kjellen, L.; Hellman, L.; Abrink, M. Mast cell chymase degrades the alarmins heat shock protein 70, biglycan, HMGB1, and interleukin-33 (IL-33) and limits danger-induced inflammation (2014), J. Biol. Chem., 289, 237-250.
[Reber 2014] Reber, L.L.; Daubeuf, F.; Pejler, G.; Abrink, M.; Frossard, N. Mast cells contribute to bleomycin-induced lung inflammation and injury in mice through a chymase/mast cell protease 4-dependent mechanism (2014), J. Immunol., 192, 1847-1854.
[Houde 2013] Houde, M.; Jamain, M.D.; Labonte, J.; Desbiens, L.; Pejler, G.; Gurish, M.; Takai, S.; DOrleans-Juste, P. Pivotal role of mouse mast cell protease 4 in the conversion and pressor properties of Big-endothelin-1 (2013), J. Pharmacol. Exp. Ther., 346, 31-37.
[Ahooghalandari 2013] Ahooghalandari, P.; Hanke, N.; Thorpe, M.; Witte, A.; Messinger, J.; Hellman, L. Mutations in Arg143 and Lys192 of the human mast cell chymase markedly affect the activity of five potent human chymase inhibitors (2013), PLoS ONE, 8, e65988.
[Smith 2014] Smith, E.T.; Perry, E.T.; Sears, M.B.; Johnson, D.A. Expression of recombinant human mast cell chymase with Asn-linked glycans in glycoengineered Pichia pastoris (2014), Protein Expr. Purif., 102, 69-75.
[Wang 2012] Wang, Y.; Shi, G.P. Mast cell chymase and tryptase in abdominal aortic aneurysm formation (2012), Trends Cardiovasc. Med., 22, 150-155.
[Dubey 2016] Dubey, A.; Marabotti, A.; Ramteke, P.W.; Facchiano, A. Interaction of human chymase with ginkgolides, terpene trilactones of Ginkgo biloba investigated by molecular docking simulations (2016), Biochem. Biophys. Res. Commun., 473, 449-454 .
[de Souza Junior 2015] de Souza Junior, D.A.; Santana, A.C.; da Silva, E.Z.; Oliver, C.; Jamur, M.C. The role of mast cell specific chymases and tryptases in tumor angiogenesis (2015), BioMed Res. Int., 2015, 142359 .
[Futamura-Takahashi 2018] Futamura-Takahashi, J.; Tanaka, T.; Sugawara, H.; Iwashita, S.; Imajo, S.; Oyama, Y.; Muto, T. Structure-based design, synthesis, and binding mode analysis of novel and potent chymase inhibitors (2018), Bioorg. Med. Chem. Lett., 28, 188-192 .
[Sansoe 2016] Sansoe, G.; Aragno, M.; Mastrocola, R.; Mengozzi, G.; Novo, E.; Parola, M. Role of chymase in the development of liver cirrhosis and its complications experimental and human data (2016), PLoS ONE, 11, e0162644 .
[Chang 2018] Chang, H.; Sun, Y.; Yeh, F.; Tseng, I.; Chang, C.; Lin, C. Detection of chymase activity using a specific peptide probe conjugated onto gold nanoparticles (2018), RSC Adv., 8, 29013-29021 .